Causal activity model. Organism: Danio rerio.

1. activity of mc2r [mutant phenotype: PMID 41639367]
   is causally upstream of or within response to corticosteroid [mutant phenotype: PMID 41639367]
2. activity of mc2r [mutant phenotype: PMID 41639367]
   is causally upstream of or within regulation of melanocyte differentiation [mutant phenotype: PMID 41639367]
3. activity of mc2r [mutant phenotype: PMID 41639367]
   is causally upstream of or within regulation of xanthophore differentiation [mutant phenotype: PMID 41639367]

Gene products: mc2r

Model: Regulation of xanthophore differentiation enabled by mc2r Drer